# DesT - Pseudomonadaceae

Organism: Pseudomonadaceae
Source: RegPrecise 3
Regulator type: Transcription factor
Regulation mode: repressor
Genomes: Pseudomonas putida KT2440 (2 genes); Pseudomonas aeruginosa PAO1 (3 genes); Pseudomonas fluorescens Pf-5 (2 genes); Pseudomonas syringae pv. tomato str. DC3000 (1 genes); Pseudomonas entomophila L48 (2 genes); Pseudomonas mendocina ymp (4 genes)
Most common sites: AGTGCACACCCGTACACT, AGTGCACACCTGTACTTC, AGTGAACATCTGTTCGCC, AGTGAACGCTTGTTGACT, AGTGCACAAGTGTACATT, AGTGCACATCCGTACACT

Regulated gene orthologs, most conserved first:
- fabA (3-hydroxydecanoyl-[acyl-carrier-protein] dehydratase (EC 4.2.1.60)): 6 of 6 genomes (PP4174, PA1610, PFL_1737, PSPTO2211, PSEEN3622, Pmen_2469)
- plsC (1-acyl-sn-glycerol-3-phosphate acyltransferase (EC 2.3.1.51)): 4 of 6 genomes (PP1844, PFL_1839, PSEEN1546, Pmen_2584)
- desC (Flavodoxin reductases (ferredoxin-NADPH reductases) family 1): 2 of 6 genomes (PA4889, Pmen_0668)
- desB (Acyl-CoA delta-9-desaturase, DesB): 2 of 6 genomes (PA4888, Pmen_0669)

Biological process: Fatty acid biosynthesis
Effector: Unsaturated acyl-CoA; Unsaturated acyl-ACP
Regulator family: TetR
